Inhibition, NADH-ubiquinone oxidoreductase  (complex I) leads to Increase, Mitochondrial dysfunction (part 1 of 2)
Key event relationship 934, AOP-Wiki
Upstream event: Inhibition, NADH-ubiquinone oxidoreductase  (complex I)
Downstream event: Increase, Mitochondrial dysfunction

Taxa (evidence): human (high), rat (high), mice (high)
Life stages: All life stages (high)
Sex: Male (high), Female (high)

Part of:
- Inhibition of the mitochondrial complex I of nigro-striatal neurons leads to parkinsonian motor deficits (AOP 3)

Description:
Inhibited CI is unable to pass off its electron to ubiquinone and it cannot translocate protons across the mitochondrial inner membrane. This creates a back-up of NADH within the mitochondrial matrix (Brown and Borutaite, 2004). This leads to an arrest of the citric acid cycle and a failure to build a proton gradient (mitochondrial membrane potential, Δψm) across the inner membrane. This results in impaired ATP production. In addition, the direct transfer of electrons from CI to oxygen is increased. This leads to oxidative stress as ROS (e.g. superoxide, hydrogen peroxide) are produced, which can damage DNA, proteins, lipids and other cell components and function (Sanders et al., 2014).

Evidence collection:
- Revision of AOP3 (Project: NP/EFSA/PREV/2024/02):
The implementation of AOP3 is based on a negotiated procedure with EFSA (reference NP/EFSA/PREV/2024/02). This procedure is intended to update AOP3 by adding more evidence to the AOP Wiki, considering the contribution of mitochondrial complex I for which a strong biological plausibility that its inhibition leads to degeneration of dopaminergic neurons exist. The starting conceptual model for this project is based on the key scientific sources, including EFSA (2017), Delp et al. (2019 and 2021), Van der Stel et al. (2020 and 2022), ENV/JM/MONO(2020)22, Alimohammadi et al. (2023), Tebby et al (2022). These publications provided the initial basis for this project and contributed to the Empirical Evidence.  
Additional literature was identified through a structured, non systematic search using a stressor-based search strategy as described in the “AOP development strategy” section. 
- Not endorsed

Weight of evidence:
The weight of evidence supporting the relationship between inhibition of CI and mitochondrial dysfunction is strong. The mechanisms behind this KER are partially understood and well documented based on in vitro as well as in vivo experiments (e.g., Sanders et al., 2014), complemented by data from human post-mortem PD brain evaluations (Parker et al., 1989; Greenamyre et al., 2001; Sherer et al., 2003; Schapira et al., 1989).

Biological plausibility:
The biological plausibility that inhibition of CI activity triggers mitochondrial dysfunction is strong. It is well understood, how the inhibition of CI can lead to mitochondrial dysfunction as measured by: a) decreased oxygen consumption, b) decrease or loss of ATP production, c) decrease of Δψm, d) the loss of mitochondrial protein import and protein biosynthesis, e) reduced activities of enzymes of the mitochondrial respiratory chain and the Krebs cycle, f) elevated levels of ROS, g) the loss of mitochondrial motility, causing a failure of mitochondria to re-localize to sites of increased energy demands (such as synapses), h) destruction of the mitochondrial network, i) increased mitochondrial uptake of Ca2+ causing mitochondrial Ca2+ overload (Graier et al., 2007) and opening of mitochondrial PTP, (j) rupture of the mitochondrial inner and outer membranes, leading to release of mitochondrial pro-death factors, including cytochrome c, AIF and endonuclease G (Braun, 2012; Martin, 2011; Correia et al., 2012; Cozzolino et al., 2013). These pathological mechanisms are extremely well studied.

Empirical evidence:
Many studies show that the pathophysiological consequences of a partial or total CI inhibition are linked to mitochondrial dysfunction. In many of these experiments the cellular damage caused by mitochondrial dysfunction is reduced (or entirely prevented) by treatment with antioxidants. Different degrees of CI inhibition by rotenone have been studied in the human osteosarcoma-derived cell line (143B). A quantitative correlation between increasing inhibition of CI and mitochondrial dysfunction (as shown by inhibition of mitochondrial respiration, reduced ATP production, increased ROS release and lipid peroxidation, as well as decreased Δψm) was established (Fig. 1 and Table 1 based on Barrientos and Moraes, 1999). Based on the existing literature it is suggested that rotenone exerts toxicity via oxidative stress, rather than via decrease of ATP synthesis (bioenergetics effects).
A few examples illustrating mitochondrial damage and oxidative stress in animal model of PD and human cells induced by:
Rotenone
- Rotenone administered subcutaneously for 5 weeks (2.5 mg/kg/d) caused a selective increase (by ~2 folds) in oxidative damage in the striatum, as compared to the hippocampus and cortex, accompanied by massive degeneration of DA neurons (~80% decrease) in the substantia nigra. Rotenone reduced intracellular ATP levels in the striatum (by >40%), increases malondialdehyde (MDA, indicative of lipid peroxidation, by ~60%), reduced GSH levels (by ~20%), thioredoxin (by ~70%), and manganese superoxide dismutase (SOD, by ~15%) (all parameters significantly changed in the striatum). Antioxidant polydatin (Piceid) treatment significantly prevented the rotenone-induced changes by restoring the above parameters to control levels, confirming that rotenone- induced mitochondrial dysfunction resulted in oxidative stress (Chen et al., 2015).
- Rotenone was administered 2.5 mg/kg body weight to male Wistar rats for 4 weeks in the presence or absence of ferulic acid (FA, at the dose of 50 mg/kg) that has antioxidant and anti-inflammatory properties. Rotenone administration caused DA neuronal cell death (~50%), significant reduction in endogenous antioxidants, such as superoxide dismutase (~75%), catalase (~40%), and glutathione (~50%), and induced lipid peroxidation evidenced by increased MDA formation (~2 folds). Treatment with FA rescued DA neurons in substantia nigra pars compacta area and nerve terminals in the striatum, as well as restored antioxidant enzymes, prevented depletion of glutathione, and inhibited lipid peroxidation induced by rotenone (Ojha et al., 2015).
- Many studies have shown that mitochondrial aldehyde dehydrogenase 2 (ALDH2) functions as a cellular protector against oxidative stress by detoxification of cytotoxic aldehydes. Dopamine is metabolized by monoamine oxidase to yield 3,4-dihydroxyphenylacetaldehyde (DOPAL) then converts to a less toxic acid product by ALDH. The highly toxic and reactive DOPAL has been hypothesized to contribute to the selective neurodegeneration of DA neurons. In this study, rotenone (100 nM, 24 hr) in both SH-SY5Y cells and primary cultured substantia nigra (SN) DA neurons, was shown to reduce DA cell viability (~40%), reduce Δψm (~40%, as shown by TMRM), induce mitochondrial ROS production (~30%, as shown by increase of MitoSox Red), and increased cytosolic protein levels of proteins related to the mitochondrial apoptotic pathway (i.e. Bax, cytochrome c, active caspase-9 and active caspase-3) (~ 2 folds for all proteins).
The neuroprotective mechanism of ALDH2 was observed as overexpression of wild-type ALDH2 gene (but not the enzymatically deficient mutant ALDH2*2 (E504K)) reduced rotenone-induced DA neuronal cell death, prevented rotenone-induced reduction in TMRM signal (95.7±1.6% v.s. 67±3.5%), and prevented rotenone-induced increase in MitoSox Red intensity (103.1±1% v.s. 133.4±0.8%). Additionally, pre-treatment of cells with Alda-1 (activator of ALDH2) (1–10 μM, for 24 hr) prevented rotenone-induced loss of Δψm and ROS production in a dose-dependent manner. These results were confirmed by in vivo studies. Rotenone (50 mg/kg/day, oral administration for 14 days) or MPTP (40 mg/kg/day, i.p. for 14 days) both administered to C57BL/6 mice caused significant SN TH+ DA neuronal cell apoptosis (~50%). Alda-1 attenuated rotenone-induced apoptosis by decreasing ROS accumulation, reversing Δψm depolarization, and inhibiting the activation of proteins related to mitochondrial apoptotic pathway. The present study demonstrates that rotenone or MPP+ induces DA neurotoxicity through oxidative stress. Moreover, Alda-1 is effective in ameliorating mitochondrial dysfunction by inhibiting rotenone or MPP+ induced mitochondria-mediated oxidative stress that leads to apoptosis (Chiu et al., 2015).
- Rotenone-induced mitochondrial dysfunction was observed in human neuroblastoma cells exposed to 5 nM rotenone for 1-4 weeks. After 3-4 weeks of treatment, rotenone-treated cells showed evidence of oxidative stress, including loss of GSH (by 5%) and increased oxidative DNA (qualitative, measured by using antibodies to 8-oxo-dG) and protein damage (223 ± 29% of control, as shown by the large increase in protein carbonyls in the insoluble fraction) (Sherer et al. 2002). This chronic rotenone treatment markedly sensitized cells to further oxidative challenge since in response to H2O2 cytochrome c release from mitochondria and caspase-3 activation occurred earlier and to a greater extent in rotenone-treated cells vs Ctr (1.44 ± 0.02% vs 0.38 ± 0.07% apoptosis/hr). This study indicates that chronic, low-level CI inhibition by rotenone induces progressive oxidative damage, and caspase-dependent neuronal cell death (Sherer et al., 2002).
- By using anti-oxidant, kaempferol (6 μM, 1 hr prior addition of rotenone) and rotenone (50 nM, max up to 24 hr) on SH-SY5Y cells, kaempferol was found to counteract rotenone-induced ROS production (especially superoxide: with kaempferol, ethidium fluorescence decreased below the control (Ctr) levels), rotenone-induced mitochondrial oxidative dysfunction (protein carbonyls values: 2.5 in Ctr, 6.2 with rotenone, 2.7 with kaempferol + rotenone), rotenone-induced oxygen respiration (values of nmol of atomic oxygen/minute/mg protein: 5.89 Ctr, 0.45 with rotenone, 2.47 with kaempferol + rotenone), rotenone-induced Δѱm decrease (~70% cells of with rotenone only vs ~30% with kaempferol + rotenone) (Filomeni et al., 2012).
- To model the systemic mitochondrial impairment, rats were exposed to rotenone. A single rotenone dose (10 nM, for 24 hr) induced mtDNA damage in midbrain neurons (>0.4 lesions/10kb vs 0 lesions/10kb in vehicle), but not in cortical neurons; similar results were obtained in vitro in cultured neurons. Importantly, these results indicate that mtDNA damage is detectable prior to any signs of neuronal degeneration and is produced selectively in midbrain neurons. The selective vulnerability of midbrain neurons to mtDNA damage was not due to differential effects of rotenone on CI since rotenone suppressed respiration equally (~60%) in midbrain and cortical neurons compared to vehicle. However, in response to CI inhibition, midbrain neurons produced more mitochondrial H2O2 (5 min of rotenone increased MitoPY1 fluorescence of ~10% in midbrain mitochondria vs vehicle, and progressively for the duration of measurement), than cortical neurons. The selective mtDNA damage in midbrain could serve as a molecular marker of vulnerable nigral neurons in PD. Oxidative damage to cell macromolecules in human PD and the rotenone model have been recently reviewed (Sanders et al., 2014).
- Adult male Sprague–Dawley rats were intranigrally infused with rotenone (6 μg in 1 μl) alone or in the presence of L-deprenyl (0.1, 1, 5 and 10 mg/kg; i.p.) at 12 h intervals for 4 days. Rotenone alone (100 μM, 30 min) increased the levels of hydroxyl radials in the mitochondrial P2 fraction 2,3-DHBA (122.90 ± 5.4 pmol/mg protein) and 2,5-DHBA (146.21 ± 6.3 pmol/mg protein). L-deprenyl (100 nM–1 mM) dose-dependently attenuated rotenone-induced ·OH generation in the mitochondrial P2 fraction. L-deprenyl-induced attenuation in the rotenone-mediated 2,3-DHBA generation was from 17 ± 1.1% to 67 ± 4.3%, respectively, for 100 nM–1 mM of the MAO-B inhibitor. Also, rotenone caused about 51 ± 3.3% reduction in GSH levels in the cell body region, SN and 34 ± 1.1% decrease in the nerve terminal region, NCP (nucleus caudatus putamen). L-deprenyl alone did not cause any significant difference in the GSH content in either region. L-deprenyl treatment dose-dependently attenuated the rotenone-induced GSH depletion in SN from 51 ± 3.1% to 44 ± 2.1%, 32 ± 1.7% and 9 ± 1.0%, respectively, for doses of 1, 5 and 10 mg/kg. Additionally, SOD activity was assayed in rotenone-lesioned animals, which were treated with l-deprenyl at different doses (1–10 mg/kg). SN exhibited 2- and 3-fold activity of Cu/Zn-SOD (i.e. cytosolic SOD fraction) and Mn-SOD (i.e. particulate SOD fraction), respectively, compared to the nerve terminal region, NCP. L-deprenyl (5 and 10 mg/kg) in rotenone-lesioned animals caused a significant increase in the cytosolic Cu/Zn SOD activity in SN of both the sides. Intranigral infusion of rotenone alone caused a significant increase in the enzyme activity in SN of the side of infusion as compared to the non-infused side (~20%). L-deprenyl (5 and 10 mg/kg) further increased catalase activity in both ipsilateral SN and striatum, as compared to the contralateral side of infusion. Finally, rotenone caused a 74% reduction in the striatal TH staining intensity, which was partially recovered by L-deprenyl. These results showed that oxidative stress is one of the major causative factors underlying DA neurodegeneration induced by rotenone and they support the view that L-deprenyl is a potent free radical scavenger and an antioxidant (Saravanan et al., 2006). Similar results were obtained after exposure to MPP+ (Wu et al., 1994).
- Antioxidant (Piperaceae; PLL) with some anti-inflammatory activities demonstrated in preclinical studies protective effects in PD animal models. Rats treated with rotenone and PLL-derived alkaloids showed decreased ROS, stabilized Δψm, and the opening of the mitochondrial PTP - which is triggered by ROS production - was inhibited. In addition, rotenone-induced apoptosis was abrogated in the presence of these alkaloids (Wang H. et al., 2015).
- In SK-N-MC human neuroblastoma cells, rotenone (10 nM - 1µM, 48 hr) caused dose-dependent ATP depletion (~35% reduction by 100 nM rotenone vs Ctr), oxidative damage (100% increase of carbonyls levels upon 100 nM rotenone), and death (100 nM rotenone after 48 hr caused 1.1 AU (arbitrary units) increase of cell death vs untreated – 0.00 AU -). α-Tocopherol pre-treatment (62.5 or 125 μM 24 hr before rotenone (10 nm)) attenuated rotenone toxicity (Sherer et al., 2003).
MPTP (1-methyl-4-phenyl-1,2,3,6-tetrahydropyridine) or MPP+ (1-methyl-4-phenyl-pyridinium ion)
- MPTP converted into MPP+ inhibits mitochondrial CI activity, resulting in excessive intracellular ROS production followed by further mitochondrial dysfunction leading to mitochondrial-dependent apoptosis. Lutein, a carotenoid of xanthophyll family (antioxidant) reversed MPTP-induced mitochondrial dysfunction, oxidative stress, apoptotic cell death and motor abnormalities. These results revealed that antioxidant protected DA neurons and diminished mitochondrial dysfunction and apoptotic death (Nataraj et al., 2015).
- Antioxidant (salidroside; Sal) pre-treatment protected DA neurons against MPTP/MPP+ induced toxicity in a dose-dependent manner by: (1) reducing the production of ROS, (2) regulating the ratio of Bcl-2/Bax, (3) decreasing cytochrome-c and Smac release, and inhibiting caspase-3, caspase-6, and caspase-9 activation, which are known to trigger apoptosis following mitochondrial dysfunction. Sal acted as an effective neuroprotective agent through modulation of the ROS-induced mitochondrial dysfunction in vitro and in vivo (Wang S. et al., 2015).
- In an in vitro study, MPP+ (1 mM, 24 hr) was found to elicit production of ROS (by 2 fold vs Ctr) and reduce by 50% SOD (by about 50%) and catalase (by about 65%) activity in SH-SY5Y human neuroblastoma cells. Pre-treatment with the antioxidant astaxanthin (AST; 50 μM, 24 hr) inhibited MPP+- induced production of ROS and attenuated both SOD and catalase activity decrease. Furthermore, MPP+ (1 mM, 48 hr) increased caspase-3 activity to 243% of the Ctr and also increased cleaved caspase-3 in the cells (qualitative). Addition of 50 μM AST attenuated MPP+-induced caspase-3 activation (57% suppression). MPP+ induced also a 70% reduction of Δψm and cytochrome c release (qualitative), while AST prevented both these effects. The protective effects of AST on MPP+ induced mitochondrial dysfunction was due to its anti-oxidative properties and anti-apoptotic activity via induction of expression of SOD and catalase (as shown above) and regulating the expression of Bcl-2 and Bax (Bax/Bcl-2 ratio increased to 1.6-fold vs Ctr upon treatment with MPP+, while AST prevented the MPP+-induced increase of the Bax/Bcl-2 ratio). These results were confirmed by in vivo studies (Lee et al., 2011).
- DA neurons in primary mesencephalic cultures treated with MPP+ (100 μМ, for 48 hr) underwent reduction of cell viability (~55% MTT reduction), LDH release (~90%), about 60% reduction of TH+ cells, disruption of Δψm (~45% decline) and ROS production (~60% increase), upregulation of Nox2 (~45%) and Nox4 (~60%), while promoting a decrease of both SOD (~45%) and GSH activity (~85%). Additionally, MPP induced apoptosis via mitochondrial dysfunction, as shown by induction of cytochrome c (~55%), cleaved-caspase-3 (~75%), upregulation of Bax expression (~55%), and downregulation of Bcl2 (~60%). Liuwei dihuang (LWDH), a widely used traditional Chinese medicine (TCM), has antioxidant characteristics. LWDH-WH, derivative of LWDH (0.01-10 μg/ml, added 1 hr prior to MPP+ addition) reduced oxidative damage via increasing antioxidant defence (SOD, GSH), decreasing ROS production, and down-regulating NADPH oxidases (Nox2 and Nox4). LWDH-WH also inhibited neuronal apoptosis by increasing anti-apoptotic protein Bcl-2 expression, and down-regulating apoptotic signalling (Bax, cytochrome c, cleaved-caspase-3) in MPP+-treated neurons. All these protective effects were induced in a dose-dependent manner (Tseng et al., 2014).
- PC12 cells treated with MPP+ (500 μM, for 24 hr) underwent reduction of viability (~55% MTT reduction), oxidative stress (~160% increase in ROS production) and downregulation of heme oxygenase-1 expression (~ 2 folds). Pre-treatment with edaravone, a novel free radical scavenger, (25, 50, 75, 100 μM, for 1 h prior MPP+ treatment) protected PC12 cells against MPP+-cytoxicity via inhibiting oxidative stress and up-regulating heme oxygenase-1 expression in a dose-dependent manner (Cheng et al., 2014).
- The protective effects of antioxidant, apigenin (AP), naturally occurring plant flavonoids were observed on the MPP+ induced cytotoxicity in cultured rat adrenal pheochromocytoma cells (PC12 cells). The PC12 cells were pre-treated with various concentrations of the test compound for 4 h, followed by the challenge with 1,000 µM MPP+ for 48 h. Pre-treatment with AP (3 - 6 - 12 µM) before MPP+ significantly reduced the level of intracellular ROS and elevated Δψm in the MPP+ treated PC12 cells. In addition, AP markedly suppressed the increased rate of apoptosis and the reduced Bcl 2/Bax ratio induced by MPP+ in the PC12 cells. The findings demonstrated that AP exerts neuroprotective effects against MPP+ induced neurotoxicity in PC12 cells, at least in part, through the inhibition of oxidative damage and the suppression of apoptosis through the mitochondrial pathway (Liu et al., 2015).
- Brain mitochondria isolated from ventral midbrain of mitochondrial matrix protein cyclophilin D (CYPD) knockout mice were significantly less sensitive to acute MPP+ (20 µM) -induced effects. CYPD ablation attenuated in vitro Ca2+-induced mitochondrial dysfunction and ROS generation upon Ca2+ loading, both in the absence and in the presence of MPP+, compared to wild-type mice. CYPD ablation conferred a protection to mitochondrial functions upon in vivo treatment with MPTP.
Ventral midbrain mitochondria (that constitutes < 5% of SNpc DA neurons) isolated from brains of wild type (wt) mice acutely treated with MPTP (single MPTP 20 mg/kg injection, analysis done after 4 hr), as compared with saline-treated mice, showed a reduction of CI (by 53%), a reduced rate of phosphorylating respiration (by 38%), a reduced respiratory control index (by 37%), and a decreased ADP/O ratio (by 18%). Ventral midbrain mitochondria isolated from brains of CYPD knockout mice acutely treated with MPTP, as compared with MPTP-treated wt mice, exhibited higher activity of CI (~80%, vs 53% wt), higher rate of phosphorylating respiration (~82%, vs 62% wt), a better respiratory control index (~79%, vs 63% wt), and a higher ADP/O ratio (~90% vs 82% wt) (Thomas et al., 2012). CYP plays as a regulatory component of a calcium-dependent permeability transition pores (PTP), and the data suggest that PTP is involved in MPP+-induced mitochondrial damage. Under oxidative stress, the prolonged opening of the PTP results in calcium overload and with time mitochondrial dysfunction as they get de-energized, depolarized, triggering apoptotic or necrotic cell death (Bernardi, 1999).
There are many other studies showing that MPP+ induces NADH-dependent SOD formation and enhances NADH-dependent lipid peroxidation in submitochondrial particles, confirming that oxidative stress is induced by MPP+ (e.g. Takeshige, 1994; Ramsay and Singer, 1992).
Based on the human post mortem studies of PD brains it is well established that oxidative stress and mitochondrial dysfunction accompany the pathophysiology of PD (e.g. Dias et al., 2013; Zhu and Chu, 2010; Hartman et al., 2004; Fujita et al., 2014).
Examples of human data confirming the presence oxidative stress and mitochondrial dysfunction in PD post mortem brains:
- A significant decrease in CI activity has been identified in a large study of post-mortem PD brains, specifically in substantia nigra compared with age matched controls. In idiopathic PD all 10 patients studied had significant reductions of CI activity (Parker et al., 1989). It is hypothesize that the CI dysfunction may have an etiological role in the pathogenesis of PD (Greenamyre et al., 2001; Sherer et al., 2003, Schapira et al., 1989).
- The structure and function of mitochondrial respiratory-chain enzyme proteins were studied post-mortem in the substantia nigra of nine patients with PD and nine matched controls. Total protein and mitochondrial mass were similar in the two groups. CI and NADH cytochrome c reductase activities were significantly reduced, whereas succinate cytochrome c reductase activity was normal. These results indicated a specific defect of CI activity in the substantia nigra of patients with PD (Schapira et al., 1990).
- Post mortem human studies show that CI deficiency in PD is anatomically specific for the substantia nigra, and they are not present in another neurodegenerative disorder involving the substantia nigra. These results suggest that CI deficiency may be the underlying cause of DA cell death in PD (Schapira et al., 1990; Schapira, 1994).
- The mitochondrial respiratory chain function was studied in various brain regions as well as in skeletal muscle and in blood platelets from patients with idiopathic PD and from matched controls. The evidence suggests that the CI deficiency in PD is limited to the brain and that this defect is specific for the substantia nigra (Mann et al., 1992).
- Immunoblotting studies on mitochondria prepared from the striata of patients who died of PD were performed using specific antisera against Complexes I, III and IV. In 4 out of 5 patients with PD, the 30-, 25- and 24-kDa subunits of CI were moderately to markedly decreased. No clear difference was noted in immunoblotting studies on subunits of Complexes III and IV between the control and PD. The authors claim that deficiencies in CI subunits seem to be one of the most important clues to elucidate pathogenesis of PD (Mizuno et al., 1989).
- Redox markers have been found unchanged in PD patient-derived vs Ctr-derived fibroblasts at baseline. Basal mitochondrial respiration and glycolytic capacity resulted similar at baseline between PD and Ctr fibroblasts, while rotenone-sensitive respiration (analysed by using 0.5 μM rotenone) resulted lower in PD fibroblasts vs Ctr (174.74 ± 48.71 vs 264.68 ± 114.84) (Ambrosi et al., 2014).
- Augmented oxidative metabolism has been detected in PD brains by magnetic resonance studies, in conjunction with energy unbalance. Decreased glucose consumption (22% mean reduction), likely reflecting a decrease in neuronal activity, has been reported in the nigrostriatal system of PD patients (Piert et al., 1996). These symptoms were hypothesized to be indicative of mitochondrial dysfunction as early markers, present in the brain of patients with PD even in the absence of overt clinical manifestations (Rango et al., 2006). In particular, by using high temporal and spatial resolution 31P magnetic resonance spectroscopy (31P MRS) technique authors studied mitochondrial function by observing high-energy phosphates (HEPs) and intracellular pH in the visual cortex of 20 PD patients and 20 normal subjects at rest, during, and after visual activation. In normal subjects, HEPs remained unchanged during activation, but rose significantly (by 16%) during recovery, and pH increased during visual activation with a slow return to rest values. In PD patients, HEPs were within the normal range at rest and did not change during activation, but fell significantly (by 36%) in the recovery period; pH did not reveal a homogeneous pattern with a wide spread of values. Energy unbalance under increased oxidative metabolism requirements, that is, the post-activation phase, discloses a mitochondrial dysfunction that is present in the brain of patients with PD even in the absence of overt clinical manifestations,(Rango et al., 2006).
There are many other studies providing evidence that oxidative stress and mitochondrial dysfunction play an important role in PD pathophysiology (see indirect KER Mitochondrial dysfunction induced DA neuronal cell death of nigrastriatal pathway).
- Revision of AOP3 (Project: NP/EFSA/PREV/2024/02):
Data were retrieved from assays measuring endpoints relevant for AOP3 in relevant cell types.   
KE 887 Complex I inhibition
Assays
For KE 887, only two assays were employed in the abovementioned publications, both using the Seahorse technology.
• The “LUHMES MitoComplexes” assay (Delp 2019, Delp 2021) used proliferating LUHMES cells.
• The “HepG2 MitoComplexes” assay (van der Stel 2020) uses HepG2 cells.
In both assays, the cells are permeabilized and treated acutely with the test chemical. Oxygen consumption rate (OCR) is then measured under different conditions of active or blocked mitochondrial complexes. Of note, the two assays are setup slightly differently, so that in the LUHMES assay activity on c1 – c4 can be distinguished separately, while in the HepG2 assay, activity on c2 and c3 is measured concurrently.
Cell Models
Despite HepG2 being a hepatic cell line, the assay was included in the evaluation. It was assumed that because the exposure is acute, in permeabilized cells, that the test chemical would have immediate access to the mitochondria. Other mechanisms such as transport into the cells or an indirect effect via other signaling pathways were considered negligible under these assay conditions.
Effect thresholds
The “LUHMES MitoComplexes” assay has an established prediction model (Delp 2019); a chemical is considered active, if OCR is reduced by more than 25% compared to the solvent control.
For the “HepG2 MitoComplexes”, no prediction model has been established. But van der Stel 2020 reported EC50 values, which was used also in the current evaluation.
Table 1. KE 887: criteria for data analysis
LUHMES | HepG2 | Conclusion
Active* on complex cI | Active* on complex cI | strong evidence for KE 887
Active* on complex cI | not measured | evidence for KE 887, with uncertainty.
Active* on complex cI | inactive or active* on complex other than cI | evidence for KE 887, with uncertainty. Unless a rationale why there is cell-type specific effects exist
Inactive* | Active* on complex cI | Additional evidence needed (update according to OC/EFSA/PREV/2023/01#)
Inactive* | not measured | Excluded from the analysis
not measured | Active* on complex cI | low evidence for KE 887. Additional evidence needed (update according to OC/EFSA/PREV/2023/01#)
not measured | Inactive* | Excluded from the analysis
*based on Effect threshold, # Environmental Neurotoxicants – Advancing Understanding on the Impact of Chemical Exposure on Brain Health and Disease: Parkinsonian NeurodegenerationRapid Assessment using NAMs
KE177 Mitochondrial dysfunction 
Assays 
The following assay endpoints were included: 
1. Oxygen consumption rate (in intact cells). This was considered the most reliable method to measure a direct effect on mitochondrial respiration. 
2. Image-based measurement of mitochondrial membrane potential (MMP). These methods use dyes such as TMRE or rhodamine123. 
3. Measurement of ATP levels. This was considered a more indirect measurement of mitochondrial function, as many cell types can generate ATP via glycolysis in glucose medium, which is independent of mitochondrial function. 
The following assay endpoints were deemed not suitable for KE177:
• Resazurin: Indirect measure for KE177, the bioreduction of the dye depends on different sources among which mitochondria
• Lactate dehydrogenase release: Indirect measure for KE177, linked to cell viability
• Extracellular acidification rate: acidification/elevation of glycolysis can also be the consequence of an elevated energy demand that can no longer be met by mitochondria. Under these conditions, an elevation of acidification does not correlate with dysfunction of mitochondria
Cell Models
Only neuronal cell models were considered, which included the LUHMES and the SH-SY5Y cells, as relevant for AOP3.
Stressors identification
Chemicals data were extracted from Delp et al. (2019, 2021), Bennekou- ENV/JM/MONO(2020)23, van der Stel- ENVJMMONO(2020)22, van Der Stel et al. (2020), Tebby et al. (2022). Data were carefully evaluated by subject-experts to determine whether the chemical affects KE1542, KE177 and KE890. 5 cI and 4 cIII inhibitors with evidence of interference with KE 887, KE177, according to the criteria described in the previous section, and KE890 were included as stressors in the assessment and subsequently described. An overview of these data across AOPs and KEs, summarising the percentage effect on each KE, is presented in the “Evidence assessment” and "Quantitative understanding" sections of AOP 3 (cI inhibitors).
cI inhibitors
Deguelin
KE 887: Four studies conducted in two cell lines (HepG2, LUHMES) measured inhibition of cI immediately after treatment of cells with deguelin. Two studies in proliferating LUHMES cells were conducted only at a single, high concentration ( 50 µM). Effective concentrations were in the range of 60 – 100 nM for LUHMES and HepG2 cells (Tebby 2022). Of note, these experiments were conducted in permeabilized cells.
KE 177: Multiple studies measured the OCR in differentiating LUHMES immediately after treatment with deguelin. The effective concentrations range from 0,016 µM to 10 µM (Delp 2021, Alimohammadi 2023, Tebby 2022). When cells were treated for 24 h, ATP content was affected in 8-10 µM when cells were cultured in glucose containing medium (ENVJMMONO(2020)22, Delp 2021). This value dropped to 0,0045 µM (2000-fold) when cells were cultured in galactose containing medium (ENVJMMONO(2020)22,).
In differentiated SH-SY5Y cells, 24 h exposure to deguelin lead to a decrease in mitochondrial membrane potential as measured via rhodamine 123 with an EC25 of 0,31 µM, but ATP content was not affected up to 10 µM, which was the highest tested concentration. A prolonged exposure to deguelin (120 h) however, affected the ATP content with an EC50 of 1 µM.
KE | cell type | assay | exposure | effect level | effect conc | reference | notes
KE 887 | LUHMES (proliferating) | Mito Complexes, inhibition of c1 | immediate | 25% | 50 µM (single conc) | Delp_2019, Suppl. Item 5 | 1
KE 887 | LUHMES (proliferating) | Mito Complexes, inhibition of c1 | immediate | 25% | 50 µM (single conc) | Delp_2021, Figure S8 | 1
KE 887 | LUHMES (proliferating) | Mito Complexes, inhibition of c1 | immediate | EC25 EC50 | ~ 0,06 µM 0,086 µM | Tebby 2022, Fig 4 + Table S2 ENVJMMONO(2020)22 van der Stel, Figure 4+5 | 1, 2, 3,4
KE 887 | HepG2 | Mito Complexes, inhibition of c1 | immediate | EC50 | 0,105 µM | van der Stel 2020, Figure 4 + Table 2 Tebby 2022, Figure 6 | 1, 3,4
KE 177 | LUHMES DoD3 | OCR | immediate | EC25 | 0,016 µM | Alimohammadi et al. 2023; Fig S4 | 5
KE 177 | LUHMES DoD3 | OCR | immediate | 25% | 10 µM | Delp_2021, Figure 8ABC | 4
KE 177 | LUHMES DoD3 | OCR | immediate | EC50 | ~ 0,1 µM | ENVJMMONO(2020)22 van der Stel, Fig6AB / Annex 1.2 Tebby 2022, Fig4 | 2, 5
KE 177 | LUHMES DoD3 | ATP content | DoD2-DoD3 (24h) | EC25 | 10 µM | Delp 2021, Fig S7+Fig4 |
KE 177 | LUHMES DoD3 | ATP content (+Glc) | DoD2-DoD3 (24h) | EC50 | 7,8 µM | ENVJMMONO(2020)22 van der Stel, Fig11 + Fig13 |
KE 177 | LUHMES DoD3 | ATP content (+Gal) | DoD2-DoD3 (24h) | EC50 | 0,0045 µM | ENVJMMONO(2020)22 van der Stel, Fig13 |
KE 177 | SH-SY5Y DoD7 | mitochondrial membrane potential (via rhodamine123) | DoD6-DoD7 (24h) | EC25 | 0,316 µM | Delp_2021 Figure 7 ENVJMMONO(2020)22 van der Stel Fig8 / Annex 1.6 | 3
KE 177 | SH-SY5Y DoD7 | ATP content | DoD6-DoD7 (24h) | EC50 | > 10 µM | ENVJMMONO(2020)22 van der Stel, Fig10 |
KE 177 | SH-SY5Y DoD8 | ATP content | DoD3+DoD6-DoD8 (120h) | EC50 | 1 µM | ENVJMMONO(2020)22 van der Stel, Fig10 / Annex 1.16 |
1Permeabilized cells.
2EC estimated visually from graph.
3Likely same underlying data reprinted
4Only n=2
5Number of biological replicates unclear
Rotenone
KE 887: Five studies conducted in two cell lines (HepG2, LUHMES) measured inhibition of c1 immediately after treatment of cells with rotenone. Two studies in proliferating LUHMES cells were conducted only at a single, high concentration (10 and 100 µM). The few concentration-response experiments measured c1 inhibition at 10-30 nM for both LUHMES and HepG2 cells. Of note, all experiments were conducted in permeabilized cells. Some experiments consisted of only two biological experiments.
KE 177: Multiple studies measured the OCR in differentiating LUHMES immediately after treatment with rotenone. The lowest effective concentration was at 10 nM. When cells were treated for 24 h, OCR was affected at 100 – 500 nM. In the same exposure scenario, MMP was 24 nM, but ATP levels only decreased at 5-40 µM, when cells were cultured with glucose-containing medium. When fed with galactose, cells were more sensitive, with MMP and ATP affected at 0.2 nM and 0.01-6 nM, respectively. This corresponds to a shift of 200 to 1000-fold.
In differentiated SH-SY5Y cells, 24 h exposure to rotenone lead to a decrease in mitochondrial membrane potential at 40-100 nM as measured via rhodamine 123, but ATP content was not affected up to 10 µM, which was the highest tested concentration. A prolonged exposure to rotenone (120 h) however, affected the ATP content at 100 nM. To summarize, rotenone is potent in disturbing the mitochondrial membrane potential, but an effect on ATP and viability can only be observed upon prolonged exposure.
KE | cell type | assay | exposure | effect level | effect conc | reference | notes
KE 887 | LUHMES (proliferating) | Mito Complexes, inhibition of c1 | immediate | 25% | 10 µM (single conc) | Delp 2019, Figure 7, Suppl. Item 5 | 1
KE 887 | LUHMES (proliferating) | Mito Complexes, inhibition of c1 | immediate | 25% | 100 µM (single conc) | Delp 2021, Figure S8 | 1
KE 887 | LUHMES (proliferating) | Mito Complexes, inhibition of c1 | Immediate | EC25 (Tebby) EC50 (van der Stel) | 10 nM (Tebby) 0.0264 µM (van der Stel) | Tebby 2022, Fig 4 + Table S2 ENVJMMONO(2020)22 van der Stel, Figure 4+5 | 1, 2, 3, 4
KE 887 | HepG2 | Mito Complexes, inhibition of c1 | immediate | EC25 | 10 nM | Tebby 2022, Fig 6 + Table S4 | 1, 2, 4
KE 887 | HepG2 | Mito Complexes, inhibition of c1 | immediate | EC50 | 0.034 µM | van der Stel 2020, Figure 4 + Table 2 | 1
KE 177 | LUHMES DoD3 | OCR | immediate | 25% | 10 µM | Delp 2021, Figure 8 ABC |
KE 177 | LUHMES DoD3 | OCR | immediate | 25% | 10 µM | ENVJMMONO(2020)22 van der Stel, Fig6AB / Annex 1.2 | 5
KE 177 | LUHMES (intact) | OCR | immediate | EC50 | 0.01 µM (basal respiration) | Tebby 2022, Table S1 |
KE 177 | LUHMES DoD3 | OCR | DoD2-DoD3 (24h) | EC50 | 0.5 µM (basal respiration) 0.1 µM (maximal respiration) | ENVJMMONO(2020)22 van der Stel, Fig6 C |
KE 177 | LUHMES DoD3 | MMP (via TMRE) (+Glc) | DoD2-DoD3 (24h) | EC25 | 0.024 µM | Alimohammadi 2023, Fig 13 + S2 |
KE 177 | LUHMES DoD3 | MMP (via TMRE) (+Gal) | DoD2-DoD3 (24h) | EC25 | 0.0002 µM | Alimohammadi 2023, Fig 13 + S2 |
KE 177 | LUHMES DoD3 | intracellular ATP content (+Glc) | DoD2-DoD3 (24h) | EC50 | 25.12 µM | Delp 2019, Figure 3 |
KE 177 | LUHMES DoD3 | intracellular ATP content | DoD2-DoD3 (24h) | EC25 | 5.011 µM | Delp 2021, Figure 4 + Figure S7 |
KE 177 | LUHMES DoD3 | intracellular ATP content (+Glc) | DoD2-DoD3 (24h) | EC50 | 40 µM | ENVJMMONO(2020)22 van der Stel, Figure 13 |
KE 177 | LUHMES DoD3 | intracellular ATP content (+Glc) | DoD2-DoD3 (24h) | EC25 | > 1 µM | Alimohammadi 2023, Fig 13 + S2 |
KE 177 | LUHMES DoD3 | intracellular ATP content (+Gal) | DoD2-DoD3 (24h) | EC50 | 0.0056 µM = 5,6 nM | Delp 2019, Figure 3 |
KE 177 | LUHMES DoD3 | intracellular ATP content (+Gal) | DoD2-DoD3 (24h) | EC50 | 0.0048 µM = 4,8 nM | ENVJMMONO(2020)22 van der Stel, Figure 13 |
KE 177 | LUHMES DoD3 | intracellular ATP content (+Gal) | DoD2-DoD3 (24h) | EC25 | 0.00001 µM = 0,01 nM | Alimohammadi 2023, Fig 13 + S2 |
KE 177 | LUHMES DoD3 | ATP production | DoD2-DoD3 (24h) | EC50 | 0.1 µM | ENVJMMONO(2020)22 van der Stel, Fig6 C |
KE 177 | LUHMES DoD3 | ATP Production | DoD2-DoD3 (24h) | EC50 | 100 µM | ENVJMMONO(2020)22 van der Stel, Fig 11 |
KE 177 | SH-SY5Y DoD7 | MMP (Rhodamine 123) | DoD6-DoD7 (24h) | EC25 | 0.040 µM | Delp 2021, Figure 7 |
KE 177 | SH-SY5Y DoD7 | MMP (Rhodamine 123) | DoD6-DoD7 (24h) | EC50 | 0.1 µM | ENVJMMONO(2020)22 van der Stel, Fig8 Annex 1.6 |
KE 177 | SH-SY5Y DoD7 | intracellular ATP content | DoD6-DoD7 (24h) | EC50 | >10µM | ENVJMMONO(2020)22 van der Stel, Fig 10 Annex 1.6 |
KE 177 | SH-SY5Y DoD8 | intracellular ATP content | DoD3-DoD8 (120h) | EC50 | 0.1µM | ENVJMMONO(2020)22 van der Stel, Fig 10 Annex 1.6 |
1 Permeabilized cells.
2 EC estimated visually from graph.
3 Likely same underlying data reprinted
4 Only n=2
5 Number of biological replicates unclear
Fenpyroximate
KE 887: Multiple studies measured that 50 µM fenpyroximate inhibited c1 by abou 80% in proliferating LUHMES cells. The only concentration-response study was conducted in HepG2, which estimated an EC50 of 0.019 µM.